A KEGG ortholog group

Diseases:
- Familial osteochondritis dissecans (H00448)
- Spondyloepiphyseal dysplasia, Kimberley type (H00765)
- Spondyloepimetaphyseal dysplasia (H02187)

Functional classification:
- KEGG Orthology (KO) > Brite Hierarchies > Protein families: signaling and cellular processes > Proteoglycans
- KEGG Orthology (KO) > Brite Hierarchies > Protein families: signaling and cellular processes > Glycosaminoglycan binding proteins
- KEGG Orthology (KO) > Brite Hierarchies > Protein families: signaling and cellular processes > Lectins
- Proteoglycans > Extracellular matrix (ECM) proteoglycans > Aggrecan / versican family
- Glycosaminoglycan binding proteins > Hyaluronan > Extracellular matrix or blood plasma proteins
- Lectins > C-Type lectins > Lecticans

The ortholog described above: aggrecan 1
KEGG ortholog K06792
Symbol: AGC1, CSPG1

Genes in model organisms:
- Homo sapiens (human): ACAN
- Mus musculus (house mouse): Acan
- Rattus norvegicus (rat): Acan
- Danio rerio (zebrafish): acana, acanb

References:
- Buzas EI et al. T-cell recognition of differentially tolerated epitopes of cartilage proteoglycan aggrecan in arthritis. Cell Immunol 235:98-108 (2005) doi:10.1016/j.cellimm.2004.08.006
